A KEGG ortholog group

## Pathways
  MAPK signaling pathway (map04010)
  Calcium signaling pathway (map04020)
  cGMP-PKG signaling pathway (map04022)
  Oocyte meiosis (map04114)
  Cellular senescence (map04218)
  Wnt signaling pathway (map04310)
  Axon guidance (map04360)
  VEGF signaling pathway (map04370)
  Osteoclast differentiation (map04380)
  C-type lectin receptor signaling pathway (map04625)
  Natural killer cell mediated cytotoxicity (map04650)
  Th1 and Th2 cell differentiation (map04658)
  Th17 cell differentiation (map04659)
  T cell receptor signaling pathway (map04660)
  B cell receptor signaling pathway (map04662)
  Long-term potentiation (map04720)
  Glutamatergic synapse (map04724)
  Oxytocin signaling pathway (map04921)
  Glucagon signaling pathway (map04922)
  Renin secretion (map04924)
  Alzheimer disease (map05010)
  Amyotrophic lateral sclerosis (map05014)
  Prion disease (map05020)
  Pathways of neurodegeneration - multiple diseases (map05022)
  Amphetamine addiction (map05031)
  Tuberculosis (map05152)
  Human cytomegalovirus infection (map05163)
  Human T-cell leukemia virus 1 infection (map05166)
  Kaposi sarcoma-associated herpesvirus infection (map05167)
  Human immunodeficiency virus 1 infection (map05170)
  PD-L1 expression and PD-1 checkpoint pathway in cancer (map05235)
  Lipid and atherosclerosis (map05417)

## Functional classification
  KEGG Orthology (KO) > Brite Hierarchies > Protein families: metabolism > Protein phosphatases and associated proteins
  Protein phosphatases and associated proteins > Protein serine/threonine phosphatases > Phosphoprotein phosphatases (PPPs) > Calcineurin (PPP3/ PP2B) > Regulatory subunits

This ortholog is serine/threonine-protein phosphatase 2B regulatory subunit.
KEGG ortholog K06268
Symbol: PPP3R, CNB

## Genes in model organisms
  Homo sapiens (human): CHP1, PPP3R1, PPP3R2, CHP2
  Mus musculus (house mouse): Ppp3r1, Ppp3r2, Chp1, Chp2
  Drosophila melanogaster (fruit fly): CanB2, CanB
  Caenorhabditis elegans (nematode): cnb-1
  Saccharomyces cerevisiae (budding yeast): CNB1
  Arabidopsis thaliana (thale cress): CBL8, AT3G18430, CBL5, CBL6, CBL1, CBL7, CBL3, CBL10, SOS3, CBL9, CBL2
  Rattus norvegicus (rat): Ppp3r1, Ppp3r2
  Danio rerio (zebrafish): ppp3r1b, ppp3r1a
  Schizosaccharomyces pombe (fission yeast): cnb1
  Oryza sativa japonica (Japanese rice): 107276173, 107276218, CBL7, B1142C05.7, CBL2, 4331043, CBL3, CBL4, 4345696, CBL1, CBL6, CBL9

## Cross-references
  COG: COG5126
  GO: 0004723

## References
  Guerini D et al. Isolation and sequence of a cDNA clone for human calcineurin B, the Ca2+-binding subunit of the Ca2+/calmodulin-stimulated protein phosphatase. DNA 8:675-82 (1989) PMID:2558868
